MNXR119598: reaction in the MetaNetX namespace

Reaction: (6R)-5,10-methylene-5,6,7,8-tetrahydrofolate (MNXM1102150) + 2 e(-) (MNXM861) = (6S)-5-methyl-5,6,7,8-tetrahydrofolate (MNXM1363963)
Not balanced or not checked.
Compounds:
- (6R)-5,10-methylene-5,6,7,8-tetrahydrofolate (MNXM1102150; chebi:15636), C20H21N7O6, charge -2, SMILES NC1=NC2=C(C(=O)N1)N1CN(C3=CC=C(C(=O)N[C@@H](CCC(=O)[O-])C(=O)[O-])C=C3)C[C@H]1CN2
- e(-) (MNXM861; chebi:10545)
- (6S)-5-methyl-5,6,7,8-tetrahydrofolate (MNXM1363963; chebi:18608), C20H23N7O6, charge -2, SMILES CN1C2=C(N=C(N)NC2=O)NC[C@@H]1CNC1=CC=C(C(=O)N[C@@H](CCC(=O)[O-])C(=O)[O-])C=C1

The same reaction in each source database:
- MetaCyc RXN-15764: 5,10-methylenetetrahydropteroyl mono-L-glutamate + 2 H+ + 2 E- => 5-methyltetrahydropteroyl mono-L-glutamate
- ModelSEED rxn41208: 2 H+ + 5-10-Methylenetetrahydrofolate + 2 e- = 5-Methyltetrahydrofolate
